# ATF2 (activating transcription factor 2)

Organism: Homo sapiens
Source: CollecTRI
Content: signed transcription factor to target gene interactions collected from curated and text-mined resources

Activated targets (53):
- APEX1 (apurinic/apyrimidinic endodeoxyribonuclease 1): ExTRI, GEREDB; PMID 20133634
- ATF3 (activating transcription factor 3): DoRothEA-A, ExTRI, GEREDB, HTRI, NTNU curated, TRRUST; PMID 10979959, 12833146, 18719024, 20581861, 8576171
- BCL2 (BCL2 apoptosis regulator): ExTRI, NTNU curated; PMID 17219413
- CASP3 (caspase 3): ExTRI, NTNU curated; PMID 21996423
- CCL2 (C-C motif chemokine ligand 2): CytReg; PMID 18443042
- CCL5 (C-C motif chemokine ligand 5): CytReg; PMID 11413310, 12388374
- CCNA2 (cyclin A2): ExTRI, NTNU curated; PMID 10777595, 7843287, 9511728
- CCND1 (cyclin D1): ExTRI, NTNU curated, TRRUST; PMID 10066798, 10464245, 10500157, 10915780, 11410592, 11739785, 11850817, 15314161, 15691880, 16405968, 9990041
- CDKN1A (cyclin dependent kinase inhibitor 1A): ExTRI, NTNU curated, TRRUST; PMID 10506225, 23800081
- CEBPB (CCAAT enhancer binding protein beta): ExTRI, NTNU curated; PMID 12215258
- DDIT3 (DNA damage inducible transcript 3): ExTRI, GEREDB; PMID 10982836, 14630918, 17267404, 18396163
- DUSP1 (dual specificity phosphatase 1): ExTRI, GEREDB, TRRUST; PMID 17681939, 20702711, 24126911
- DUSP10 (dual specificity phosphatase 10): GEREDB, TRRUST; PMID 17681939
- EGR1 (early growth response 1): ExTRI, NTNU curated; PMID 15640148
- ENTPD1 (ectonucleoside triphosphate diphosphohydrolase 1): Pavlidis2021; PMID 20178980
- FASLG (Fas ligand): CytReg, ExTRI, NTNU curated, TRRUST; PMID 12751796, 15546613, 15833826, 19670268, 9710625
- FGF21 (fibroblast growth factor 21): ExTRI, SIGNOR; PMID 21317437, 25055037
- FN1 (fibronectin 1): ExTRI, NTNU curated, TRRUST; PMID 10471826, 21479385, 8335091, 8703044, 9151819
- FOXP3 (forkhead box P3): GEREDB; PMID 19584270
- GADD45A (growth arrest and DNA damage inducible alpha): ExTRI, NTNU curated; PMID 17189429, 17700520
- GCH1 (GTP cyclohydrolase 1): ExTRI, GEREDB, SIGNOR; PMID 11701761, 16149046
- HIF1A (hypoxia inducible factor 1 subunit alpha): GEREDB; PMID 19712049
- HSPA5 (heat shock protein family A (Hsp70) member 5): ExTRI, NTNU curated; PMID 9422727
- IFNB1 (interferon beta 1): CytReg, ExTRI, TRRUST; PMID 10848607, 16641293, 17496231, 18272195, 20048166, 22065573, 7972056
- IFNG (interferon gamma): CytReg, DoRothEA-A, ExTRI, HTRI, NTNU curated, TRRUST; PMID 12836278, 18641343, 20006311, 20304822
- IL11 (interleukin 11): CytReg; PMID 15546613
- IL13 (interleukin 13): ExTRI, NTNU curated; PMID 19487697, 22849952
- IL18 (interleukin 18): CytReg; PMID 21692767
- IL1RN (interleukin 1 receptor antagonist): CytReg; PMID 11933077
- IL23A (interleukin 23 subunit alpha): CytReg, ExTRI, NTNU curated; PMID 18802055, 19592489, 22904313
- IL32 (interleukin 32): CytReg; PMID 20889550
- INS (insulin): ExTRI, TRRUST; PMID 10909971, 17337306, 21278380
- JUN (Jun proto-oncogene, AP-1 transcription factor subunit): ExTRI, NTNU curated, TRRUST; PMID 10327051, 10366004, 11238729, 11736649, 12052888, 12751796, 12903123, 15068801, 16511568, 19255142, 8530413, 9141200 and 3 more
- MMP2 (matrix metallopeptidase 2): ExTRI, GEREDB, TRRUST; PMID 17079470, 17258390
- PCK1 (phosphoenolpyruvate carboxykinase 1): ExTRI, GEREDB, TRRUST; PMID 11042264, 12453892, 15907483, 17314398, 9712902
- PLAT (plasminogen activator, tissue type): ExTRI, SIGNOR, TRRUST; PMID 11179965, 8647095
- PLD1 (phospholipase D1): ExTRI, NTNU curated; PMID 23689131
- POLB (DNA polymerase beta): ExTRI, SIGNOR, TRRUST; PMID 10518804, 12909347
- PRKCD (protein kinase C delta): ExTRI, GEREDB; PMID 19116455
- PTGS2 (prostaglandin-endoperoxide synthase 2): DoRothEA-A, ExTRI, HTRI, NTNU curated, TRRUST; PMID 11278336, 11901151, 12057991, 16007171, 17591797
- RB1 (RB transcriptional corepressor 1): DoRothEA-A, GEREDB; PMID 15618023, 18638549
- RELA (RELA proto-oncogene, NF-kB subunit): TRRUST; PMID 21350211
- RETN (resistin): ExTRI, NTNU curated, TRRUST; PMID 20360975
- RHOB (ras homolog family member B): ExTRI, GEREDB, NTNU curated; PMID 11160903, 21565167
- SELE (selectin E): ExTRI, NTNU curated; PMID 10090829, 9317150
- SERPINB5 (serpin family B member 5): ExTRI, NTNU curated; PMID 17189429, 17700520
- SOCS3 (suppressor of cytokine signaling 3): GEREDB; PMID 19422799
- ST3GAL5 (ST3 beta-galactoside alpha-2,3-sialyltransferase 5): SIGNOR, TRRUST; PMID 21699754
- TGFB1 (transforming growth factor beta 1): CytReg, ExTRI; PMID 15546613, 17258390, 22542937
- TGFB2 (transforming growth factor beta 2): CytReg, ExTRI, NTNU curated, TRRUST; PMID 1400310, 26225425, 8119953
- TH (tyrosine hydroxylase): ExTRI, GEREDB; PMID 12196528, 15663480, 16452470, 17896792
- TNF (tumor necrosis factor): CytReg, ExTRI, TRRUST; PMID 10318823, 10688670, 10748079, 10913190, 10954918, 11490006, 12509451, 15356147, 15546613, 16888805, 20018859, 20068037 and 3 more
- YTHDC2 (YTH N6-methyladenosine RNA binding protein C2): ExTRI, NTNU curated, SIGNOR; PMID 24269672

Repressed targets (7):
- TMPRSS11D (transmembrane serine protease 11D): TRRUST; PMID 18397884
- SFTPB (surfactant protein B): ExTRI, GEREDB; PMID 11368910
- PPARGC1A (PPARG coactivator 1 alpha): ExTRI, GEREDB; PMID 15767263, 19491401, 23443926
- SIRT4 (sirtuin 4): SIGNOR; PMID 33861966
- NOS3 (nitric oxide synthase 3): DoRothEA-A, ExTRI, HTRI, TRRUST; PMID 16497991
- CDK4 (cyclin dependent kinase 4): ExTRI, NTNU curated; PMID 20181929
- REN (renin): ExTRI, NTNU curated; PMID 22628303

Targets with no sign in the literature, counted as activated by default (59):
- ACE (angiotensin I converting enzyme): ExTRI; PMID 15448864, 18577431
- ACHE (acetylcholinesterase (Yt blood group)): ExTRI; PMID 1387083, 18385943, 8382609
- APOC3 (apolipoprotein C3): ExTRI, GEREDB, TRRUST; PMID 9760243
- ATF2 (activating transcription factor 2): ExTRI; PMID 12663670, 16888805, 18083832, 1829805, 20562914, 22275354, 23800081, 9819389
- ATF4 (activating transcription factor 4): ExTRI; PMID 17267404
- CD1A (CD1a molecule): ExTRI; PMID 17082618
- CDKN2A (cyclin dependent kinase inhibitor 2A): ExTRI, NTNU curated; PMID 18802055
- CGA (glycoprotein hormones, alpha polypeptide): ExTRI, NTNU curated; PMID 11518798
- CPS1 (carbamoyl-phosphate synthase 1): ExTRI; PMID 16824661
- CYP11B1 (cytochrome P450 family 11 subfamily B member 1): TRRUST; PMID 11014212, 11196473
- CYP11B2 (cytochrome P450 family 11 subfamily B member 2): TRRUST; PMID 11196473
- CYP19A1 (cytochrome P450 family 19 subfamily A member 1): ExTRI; PMID 12520731, 21393445
- CYP2C19 (cytochrome P450 family 2 subfamily C member 19): ExTRI; PMID 21152987
- EBP (EBP cholestenol delta-isomerase): ExTRI; PMID 12215258
- ELAVL1 (ELAV like RNA binding protein 1): ExTRI; PMID 17804813
- EP300 (EP300 lysine acetyltransferase): ExTRI; PMID 10475063
- FAS (Fas cell surface death receptor): GEREDB, TRRUST; PMID 15833826, 19670268, 19720122, 19944115, 20580678
- FLT1 (fms related receptor tyrosine kinase 1): ExTRI; PMID 12921977
- HBG1 (hemoglobin subunit gamma 1): ExTRI; PMID 16896160
- HES1 (hes family bHLH transcription factor 1): ExTRI; PMID 20067572
- HRK (harakiri, BCL2 interacting protein): ExTRI; PMID 19304750
- IFNA1 (interferon alpha 1): ExTRI; PMID 16641293
- IL6 (interleukin 6): CytReg, ExTRI, SIGNOR; PMID 10037779, 20086235
- IMPDH2 (inosine monophosphate dehydrogenase 2): GEREDB, TRRUST; PMID 9278455
- ITGB8 (integrin subunit beta 8): TRRUST; PMID 21878622
- MAP3K1 (mitogen-activated protein kinase kinase kinase 1): TRRUST; PMID 9710625
- MAPK9 (mitogen-activated protein kinase 9): ExTRI; PMID 24069158
- MAPKAP1 (MAPK associated protein 1): ExTRI; PMID 17054722
- MMP1 (matrix metallopeptidase 1): ExTRI; PMID 11156425
- MMP9 (matrix metallopeptidase 9): ExTRI; PMID 17258390, 22643046
- MYLK (myosin light chain kinase): ExTRI; PMID 23656735
- NCOA6 (nuclear receptor coactivator 6): ExTRI; PMID 14734562
- NOS2 (nitric oxide synthase 2): ExTRI; PMID 12048217
- NR4A2 (nuclear receptor subfamily 4 group A member 2): ExTRI; PMID 12114266
- OSR2 (odd-skipped related transciption factor 2): ExTRI, NTNU curated; PMID 22542937
- PABPC4 (poly(A) binding protein cytoplasmic 4): ExTRI; PMID 16129666, 18083832
- PCK2 (phosphoenolpyruvate carboxykinase 2, mitochondrial): TRRUST; PMID 11042264
- PER2 (period circadian regulator 2): ExTRI, NTNU curated; PMID 17854385
- PGLYRP2 (peptidoglycan recognition protein 2): ExTRI; PMID 16714290
- PLAU (plasminogen activator, urokinase): TRRUST; PMID 10454570
- POLR2F (RNA polymerase II, I and III subunit F): ExTRI; PMID 15226416
- PPARG (peroxisome proliferator activated receptor gamma): GEREDB; PMID 11243868, 19948881
- PRKACA (protein kinase cAMP-activated catalytic subunit alpha): ExTRI; PMID 20133634
- PSMC6 (proteasome 26S subunit, ATPase 6): ExTRI; PMID 24069158
- PTBP1 (polypyrimidine tract binding protein 1): ExTRI; PMID 17804813
- PTEN (phosphatase and tensin homolog): ExTRI, NTNU curated; PMID 16418168
- PVR (PVR cell adhesion molecule): ExTRI; PMID 10585419, 1387083, 1831536
- SCP2 (sterol carrier protein 2): ExTRI; PMID 23056538
- SOX9 (SRY-box transcription factor 9): ExTRI, NTNU curated; PMID 24144697
- SULT4A1 (sulfotransferase family 4A member 1): ExTRI; PMID 20571078
- TGFB3 (transforming growth factor beta 3): ExTRI, NTNU curated; PMID 16891311
- TGFBR2 (transforming growth factor beta receptor 2): ExTRI; PMID 1641004
- THBD (thrombomodulin): ExTRI; PMID 20116378
- TIMP1 (TIMP metallopeptidase inhibitor 1): ExTRI; PMID 17012236
- TLE1 (TLE family member 1, transcriptional corepressor): ExTRI; PMID 22439931
- TLR1 (toll like receptor 1): ExTRI, NTNU curated; PMID 17664270
- TNFRSF11A (TNF receptor superfamily member 11a): ExTRI; PMID 10327051, 8382609
- TNFSF11 (TNF superfamily member 11): CytReg; PMID 15731115
- TRIB3 (tribbles pseudokinase 3): ExTRI, NTNU curated; PMID 21203563
